Pathway: polypeptide chain elongation
Organism: Mycobacterium bovis (strain ATCC BAA-935 / AF2122/97)

Class: Protein biosynthesis

Member: Elongation factor P, gene efp (BQ2027_MB2563C), UniProt P64035
  Location: Cytoplasm
  Function: Involved in peptide bond synthesis. Stimulates efficient translation and peptide-bond synthesis on native or reconstituted 70S ribosomes in vitro. Probably functions indirectly by altering the affinity of the ribosome for aminoacyl-tRNA, thus increasing their reactivity as acceptors for peptidyl transferase (By similarity).
